RRAS: innate immunity interactions
Curated in InnateDB. Organism: Homo sapiens.

- PLCG1 interacts with RRAS (physical association). peptide array, PMID 17474147
- RECQL interacts with RRAS (physical association; RRAS dna). chromatin immunoprecipitation assay, epithelial cell, breast adenocarcinoma cell line, PMID 24932474
- RRAS physically interacts with RGL2 (physical interaction). two hybrid, PMID 8939933